Pentose phosphate pathway in Craterostigma plantagineum (Blue gem) (Torenia plantagineum)

Class: Carbohydrate degradation

Member: Transketolase 10, gene TKT10, UniProt Q42675, EC 2.2.1.1
  D-sedoheptulose 7-phosphate + D-glyceraldehyde 3-phosphate = aldehydo-D-ribose 5-phosphate + D-xylulose 5-phosphate [RHEA:10508]
  Cofactors: Mg(2+), Ca(2+), Mn(2+), Co(2+), thiamine diphosphate
  Function: Could be involved in the conversion of sugars, which are a major phenomenon in the rehydration process.
  Function: Catalyzes the transfer of a two-carbon ketol group from a ketose donor to an aldose acceptor, via a covalent intermediate with the cofactor thiamine pyrophosphate (By similarity). Catalyzes the reversible transfer of a two-carbon ketol group from fructose-6-phosphate or sedoheptulose-7-phosphate to glyceraldehyde-3-phosphate to yield xylulose-5-phosphate and erythrose-4-phosphate or ribose-5-phosphate, respectively (By similarity).
  Evidence for the pathway: curator inference
Member: Transketolase, chloroplastic, gene TKT3, UniProt Q42676, EC 2.2.1.1
  D-sedoheptulose 7-phosphate + D-glyceraldehyde 3-phosphate = aldehydo-D-ribose 5-phosphate + D-xylulose 5-phosphate [RHEA:10508]
  Cofactors: Mg(2+), Ca(2+), Mn(2+), Co(2+), thiamine diphosphate
  Location: Plastid, chloroplast
  Function: Catalyzes the transfer of a two-carbon ketol group from a ketose donor to an aldose acceptor, via a covalent intermediate with the cofactor thiamine pyrophosphate (By similarity). Catalyzes the reversible transfer of a two-carbon ketol group from fructose-6-phosphate or sedoheptulose-7-phosphate to glyceraldehyde-3-phosphate to yield xylulose-5-phosphate and erythrose-4-phosphate or ribose-5-phosphate, respectively (By similarity).
  Evidence for the pathway: curator inference
Member: Transketolase 7, gene TKT7, UniProt Q42677, EC 2.2.1.1
  D-sedoheptulose 7-phosphate + D-glyceraldehyde 3-phosphate = aldehydo-D-ribose 5-phosphate + D-xylulose 5-phosphate [RHEA:10508]
  Cofactors: Mg(2+), Ca(2+), Mn(2+), Co(2+), thiamine diphosphate
  Evidence for the pathway: curator inference
